Candidate Homo sapiens genes, from OCR of the figure and alias matching: JAK2, SOCS3, PTPRZ1

Caption: LR signaling pathways. Shp2, tyrosine phosphatase; IRS, insulin receptor substrate; STAT3, signal transducers and activators of transcription 3; SOCS, suppressor of cytokine signaling; PTP1B, protein tyrosine phosphatase; NPY, neuropeptide Y; AgRP, agouti-related protein. [Color figure can be viewed in the online issue, which is available at wileyonlinelibrary.com.]
Paper: Control of Metabolic and Cardiovascular Function by the Leptin–Brain Melanocortin Pathway. Jussara M. do Carmo, et al. IUBMB Life. ;65(8):692-698. PMC4077663, F1
Pathway figure: LR signaling pathways
